Organisms with evidence: not recorded in this copy
Source: MetaCyc

Steps:
1. tetrathionate => S0 + trithionate
   enzyme: tetrathionate decomposing enzyme, gene not recorded; inhibited by selenate, Hg2+, 2,4-dinitrophenol, hydrogen cyanide, carbonylcyanide m-chlorophenylhydrazone

This is the pathway tetrathionate reductiuon II (to trithionate)

Identifier: PWY-5359
Pathway class: Tetrathionate Reduction
Expected taxonomic range: Bacteria
